3-hydroxymethylantipyrine
Homo sapiens, Comparative Toxicogenomics Database, MeSH C031820

Effects on cell and tissue processes:
- [Dioxins results in increased xenobiotic metabolic process] which results in increased chemical synthesis of 3-hydroxymethylantipyrine, in Urine (PMID 27067104)
